11-Beta-Hydroxysteroids1 (cpd21788) in ModelSEED biochemistry

formula C19H31OR, charge 0; SMILES *C1CCC2C3CCC4CCCCC4(C)C3[C@@H](O)CC12C

Synonyms: 11beta-hydroxy steroids; 11beta-hydroxysteroids; an 11-beta-hydroxysteroid; an 11beta-hydroxysteroid

MetaCyc 11-Beta-Hydroxysteroids1; ChEBI 35346

Formed in:
- O2 + 2 H+ + Reduced-ferredoxins + Steroids <=> H2O + 11-Beta-Hydroxysteroids1 + Oxidized-ferredoxins (rxn27214, EC 1.14.15.4)
- O2 + 2 H+ + 2 Reduced-adrenal-ferredoxins + Steroids <=> H2O + 11-Beta-Hydroxysteroids1 + 2 Oxidized-adrenal-ferredoxins (rxn41771)
- O2 + 2 H+ + 2 Reduced adrenodoxin + Steroids <=> H2O + 2 Oxidized adrenodoxin + 11-Beta-Hydroxysteroids1 (rxn49000)
Consumed in:
- NADP + 11-Beta-Hydroxysteroids1 <=> NADPH + H+ + 11-Oxosteroids (rxn17377, EC 1.1.1.146)
- NAD + 11-Beta-Hydroxysteroids1 <=> NADH + H+ + 11-Oxosteroids (rxn53424)